Pathway: 5-methoxycarbonylmethyl-2-thiouridine-tRNA biosynthesis
Organism: Laccaria bicolor (strain S238N-H82 / ATCC MYA-4686) (Bicoloured deceiver) (Laccaria laccata var. bicolor)

Class: tRNA modification

Member: Cytoplasmic tRNA 2-thiolation protein 1, gene NCS6, UniProt B0DK66, EC 2.7.7.-
  Location: Cytoplasm
  Function: Plays a central role in 2-thiolation of mcm(5)S(2)U at tRNA wobble positions of tRNA(Lys), tRNA(Glu) and tRNA(Gln). Directly binds tRNAs and probably acts by catalyzing adenylation of tRNAs, an intermediate required for 2-thiolation. It is unclear whether it acts as a sulfurtransferase that transfers sulfur from thiocarboxylated URM1 onto the uridine of tRNAs at wobble position. Prior mcm(5) tRNA modification by the elongator complex is required for 2-thiolation. May also be involved in protein urmylation.
  Evidence for the pathway: by sequence model
Member: Ubiquitin-related modifier 1, gene URM1, UniProt B0D4J6
  Location: Cytoplasm
  Function: Acts as a sulfur carrier required for 2-thiolation of mcm(5)S(2)U at tRNA wobble positions of cytosolic tRNA(Lys), tRNA(Glu) and tRNA(Gln). Serves as sulfur donor in tRNA 2-thiolation reaction by being thiocarboxylated (-COSH) at its C-terminus by the MOCS3 homolog UBA4. The sulfur is then transferred to tRNA to form 2-thiolation of mcm(5)S(2)U. Prior mcm(5) tRNA modification by the elongator complex is required for 2-thiolation. Also acts as a ubiquitin-like protein (UBL) that is covalently conjugated via an isopeptide bond to lysine residues of target proteins such as AHP1. The thiocarboxylated form serves as substrate for conjugation and oxidative stress specifically induces the formation of UBL-protein conjugates.
  Evidence for the pathway: by sequence model
